# LiuR regulon

Organism: Caulobacter crescentus CB15
Source: RegPrecise 3
Regulator type: Transcription factor
Regulation mode: repressor
Size: 8 genes in 2 operons
Method: comparative genomics reconstruction; positions are relative to the first gene's start codon

Regulated operons:
- acdL2-acdH2. Site: GTTGACGCTAACGTCATC at -105 (score 5.6). Genes: acdL2 (CC1310): Acyl-CoA dehydrogenase, long-chain specific, mitochondrial precursor (EC 1.3.99.13); acdH2 (CC1311): Acyl-CoA dehydrogenase family protein.
- liuR-acdH-acdL-CC0078-acdA-acdB. Sites: GTTGACGTTTACGTAAGC at -114 (score 5.6); GTTTACGTAAGCGTTGAC at -108 (score 5.1). Genes: liuR (CC0081): Predicted transcriptional regulator LiuR of leucine degradation pathway, MerR family; acdH (CC0080): Acyl-CoA dehydrogenase (EC 1.3.99.3); acdL (CC0079): Butyryl-CoA dehydrogenase (EC 1.3.99.2); CC0078: hypothetical protein; acdA (CC0077): 3-ketoacyl-CoA thiolase (EC 2.3.1.16) @ Acetyl-CoA acetyltransferase (EC 2.3.1.9); acdB (CC0076): Enoyl-CoA hydratase [isoleucine degradation] (EC 4.2.1.17) / 3-hydroxyacyl-CoA dehydrogenase (EC 1.1.1.35) / 3-hydroxybutyryl-CoA epimerase (EC 5.1.2.3).

Biological process: Branched-chain amino acid degradation
Regulator family: MerR
Regulator locus tag: CC0081
Regulog: LiuR - Caulobacterales
